Saccharin
Sus scrofa, Comparative Toxicogenomics Database, MeSH D012439

Effects on cell and tissue processes:
- [Bungarotoxins affects metabolic process] which results in decreased abundance of Saccharin, in Serum (PMID 34343594)
